Reaction: (GalNAc)2(GlcA)1(LIdoA)1(S)2 + sulfate = (GalNAc)2(GlcA)1(LIdoA)1(S)3 + H2O
Not balanced or not checked.

The same reaction in each source database:
- ModelSEED: H2O + (GalNAc)2(GlcA)1(LIdoA)1(S)3 = Sulfate + (GalNAc)2(GlcA)1(LIdoA)1(S)2

Names: L-iduronate-2-sulfate 2-sulfohydrolase

Source identifiers: ModelSEED rxn39875
MetaNetX MNXR183231
